RPL5 (ribosomal protein L5)
Signalling relations curated in SPIKE. Organism: Homo sapiens.

Member of: Ribosomal proteins (family); 60S ribosomal complex (complex)
Interacts with: MDM2 (IP) [PMID 17110929]; ACTN2 (IP) [PMID 16713569]; HSP90AB1 (Y2H) [PMID 16263121, 17145710]; EIF5A (IP) [PMID 16189514]; UPF2 (Y2H) [PMID 15231747]; MAP4K4 [PMID 14743216]; PDCD4 (IP) [PMID 12054647, 16189514]; HARS1 (IP) [PMID 16189514]; PPM1D (Y2H) [PMID 7649987]; MAP3K14 (Y2H) [PMID 14743216, 17145710]; CSNK2B (IP) [PMID 10094392, 14667819, 16713569]; YWHAZ [PMID 15161933]